Reaction: O-[S-3-oxo-(11Z,23Z-dotetracontadienoylpantetheine)-4'-phosphoryl]-L-serine residue + CO2 + a soluble [acyl-carrier protein] = O-[S-(9Z,21Z-tetracontadienoylpantetheine)-4'-phosphoryl]-L-serine residue + H(+) + a malonyl-[acp]
Mass and charge balanced.

The same reaction in each source database:
- MetaCyc: a cis,cis-delta9,21-C40:2-[acp] + a malonyl-[acp] + H+ => a cis,cis-delta11,23-3-oxo-C42:2-[acp] + a soluble [acyl-carrier protein] + CO2

Names: cis,cis-delta11,23-3-oxo-C42:2-[acyl-carrier protein] synthase; meromycolic acid 3-oxoacyl-(acyl carrier protein) synthase II
EC numbers: 2.3.1.294 (meromycolic acid 3-oxoacyl-(acyl carrier protein) synthase II)
Source identifiers: MetaCyc RXN1G-580
MetaNetX MNXR123596
